MNXR165732: dolichyl-phosphate beta-glucosyltransferase

Reaction: UDP + a di-trans,poly-cis-dolichyl beta-D-glucosyl phosphate = UDP-alpha-D-glucose + a di-trans,poly-cis-dolichyl phosphate
Not balanced or not checked.
Compounds:
- UDP (MNXM1102128; chebi:58223), C9H11N2O12P2, charge -3, SMILES O=C1C=CN([C@@H]2O[C@H](COP(=O)([O-])OP(=O)([O-])[O-])[C@@H](O)[C@H]2O)C(=O)N1
- a di-trans,poly-cis-dolichyl beta-D-glucosyl phosphate (MNXM1560875; rheaP:19502)
- UDP-alpha-D-glucose (MNXM1364019; chebi:58885), C15H22N2O17P2, charge -2, SMILES O=C1C=CN([C@@H]2O[C@H](COP(=O)([O-])OP(=O)([O-])O[C@H]3O[C@H](CO)[C@@H](O)[C@H](O)[C@H]3O)[C@@H](O)[C@H]2O)C(=O)N1
- a di-trans,poly-cis-dolichyl phosphate (MNXM1560871; rheaP:19498)
EC numbers: 2.4.1.117 (dolichyl-phosphate beta-glucosyltransferase)

The same reaction in each source database:
- Rhea 15401: a di-trans,poly-cis-dolichyl phosphate + UDP-alpha-D-glucose = a di-trans,poly-cis-dolichyl beta-D-glucosyl phosphate + UDP
